Smith&Moore2004 - The SIR model for the spread of HongKong Flu (BioModels BIOMD0000001045)

Organism: Influenza A virus (A/Hong Kong/1/1968(H3N2)); Homo sapiens
Annotated as: DOID:8469, NCIT:C3439

This is the SIR model for disease spread of the Hong Kong flu in New York City in the late 1960's.

Compartments: New York_1968_69 (size 1) NCIT:C25632, NCIT:C43468

Species
- Infected: initial 1.27e-06; NCIT:C77737
- Recovered: initial 0; NCIT:C77737
- Susceptible: initial 1; NCIT:C77737

Reactions
1. Susceptible_to_Infected: Susceptible => Infected
   rate = New_York_1968_69 * Rate_Law_for_Susceptible_to_Infected(beta, Infected, Susceptible)
   NCIT:C128320, NCIT:C77737
2. Infected_to_Recovered: Infected => Recovered
   rate = New_York_1968_69 * k * Infected
   NCIT:C25746, NCIT:C77737

Functions
- Rate_Law_for_Susceptible_to_Infected(beta, I, S) = beta * I * S

Parameters
beta = 0.5; k = 0.33